Organism: Escherichia coli
Category: Metabolite Pathway / Metabolic

Summary
The fatty acid elongation pathway shows an elongation cycle of an acyl-ACP chain by adding two carbons. Acetoacetyl-acp is produced from interaction of 3-oxoacyl-acp synthase 3 with malonyl-acp and Acetyl-CoA, and then Acetoacetyl-acp produce a 3-oxoacyl acp spontaneously. 3-oxoacyl acp will undergo the cycles of the elongation. The first step is converting the oxoacyl acp into a (3R) 3-hydroxyacyl(acp) through a 3-oxoacyl[acp] reductase.This second step converts the hydroxyacyl into a trans 2 enoyl acp through a protein complex conformed of a hydroxomyristoyl dehydratase and a hydroxydecanoyl dehydratase. The third step can be reached through two different reactions with a enoyl-acp reductase, involving NADPH or NADH. This leads to the production of a 2,3,4-saturated fatty acyl acp. For the final step the 2,3,4 fatty acyl acp is turned into a oxoacyl acp through a 3-oxoacyl acp synthase protein complex. The products of multiple of the elongation cycle are phospholipids, lipoproteins (saturated fatty acids), lauric and other fatty acid-containing compounds.

Reactions
1. Hydrogen carbonate + Acetyl-CoA + Adenosine triphosphate => Adenosine diphosphate + Hydrogen Ion + Phosphate + Malonyl-CoA; enzyme: acetyl-CoA carboxylase (accC, accD, accA, accB); EC 6.4.1.2
2. a holo-[acyl-carrier protein] + Malonyl-CoA => Coenzyme A + a malonyl-[acp]; enzyme: Malonyl CoA-acyl carrier protein transacylase (fabD); EC 2.3.1.39
3. a malonyl-[acp] + Hydrogen Ion + Acetyl-CoA => Coenzyme A + Carbon dioxide + acetoacetyl-[acp]; enzyme: KASIII (fabH); EC 2.3.1.180
4. acetoacetyl-[acp] => 3-oxoacyl-[acp]
5. 3-oxoacyl-[acp] + Hydrogen Ion + NADPH => (3R)-3-hydroxyacyl-[acyl-carrier protein] + NADP; enzyme: 3-oxoacyl-[acyl-carrier-protein] reductase (fabG); EC 1.1.1.100
6. (3R)-3-hydroxyacyl-[acyl-carrier protein] => Water + trans-2-enoyl-[acyl-carrier protein]; enzyme: (3R)-hydroxymyristoyl-[acyl-carrier-protein] dehydratase (fabZ), 3-hydroxydecanoyl-[acp] dehydrase (fabA); EC 4.2.1.59
7. NADH + trans-2-enoyl-[acyl-carrier protein] + Hydrogen Ion => NAD + 2,3,4-saturated fatty acyl-[acp]; enzyme: enoyl-[acyl-carrier-protein] reductase(NAD) (fabI); EC 1.3.1.9
8. 2,3,4-saturated fatty acyl-[acp] => 2,3,4-saturated fatty acyl-[acp] (the change is not specified)
9. a malonyl-[acp] + Hydrogen Ion + 2,3,4-saturated fatty acyl-[acp] => a holo-[acyl-carrier protein] + 3-oxoacyl-[acp] + Carbon dioxide; enzyme: KASI (fabB), KASII (fabF); EC 2.3.1.41
10. trans-2-enoyl-[acyl-carrier protein] + Hydrogen Ion + NADPH => NADP + 2,3,4-saturated fatty acyl-[acp]; enzyme: Enoyl-[acyl-carrier-protein] reductase [NADH] (fabI); EC 1.3.1.9

Linked pathways
Glycolysis and Pyruvate Dehydrogenase (SMP0000807) via Acetyl-CoA; Fatty Acid Metabolism (SMP0000817) via (3R)-3-hydroxyacyl-[acyl-carrier protein]

Proteins
(3R)-3-hydroxyacyl-[acyl-carrier protein]; trans-2-enoyl-[acyl-carrier protein]; 3-oxoacyl-[acyl-carrier-protein] synthase 1 (fabB, P0A953); Enoyl-[acyl-carrier-protein] reductase [NADH] (fabI, P0AEK4); 3-oxoacyl-[acyl-carrier-protein] reductase (fabG, P0AEK2); 3-oxoacyl-[acyl-carrier-protein] synthase 3 (fabH, P0A6R0); 3-hydroxydecanoyl-[acyl-carrier-protein] dehydratase (fabA, P0A6Q3); Acetyl-coenzyme A carboxylase carboxyl transferase subunit beta (accD, P0A9Q5); Malonyl CoA-acyl carrier protein transacylase (fabD, P0AAI9); 3-oxoacyl-[acyl-carrier-protein] synthase 2 (fabF, P0AAI5); Biotin carboxyl carrier protein of acetyl-CoA carboxylase (accB, P0ABD8); Acetyl-coenzyme A carboxylase carboxyl transferase subunit alpha (accA, P0ABD5); acetoacetyl-[acp]; 3-oxoacyl-[acp]; (3R)-hydroxymyristoyl-[acyl-carrier-protein] dehydratase (fabZ, P0A6Q6); 2,3,4-saturated fatty acyl-[acp]; Biotin carboxylase (accC, P24182)

Metabolites
Acetyl-CoA; Adenosine diphosphate; Adenosine triphosphate; Carbon dioxide; Coenzyme A; Hydrogen Ion; Hydrogen carbonate; Malonyl-CoA; NAD; NADH; NADP; NADPH; Phosphate; Water; a holo-[acyl-carrier protein]; a malonyl-[acp]

References
PMID 14527277, PMID 8246839, PMID 9022698, PMID 1355089, PMID 9339543, PMID 9278503, PMID 3040739, PMID 3040734, PMID 9205837, PMID 1682920, PMID 1370469, PMID 2660106, PMID 2575489, PMID 1339356, PMID 1314802, PMID 7700236, PMID 1551888, PMID 16738553, PMID 14996818, PMID 1556094, PMID 8905232

Pathway: Fatty Acid Elongation (Saturated) (SMP0000819, PW000798)